SMIM20: pathway-derived functional interactions
Reactome functional interaction network. Organism: Homo sapiens.

- SMIM20 is acted on by [activation] HIGD1A, HIGD2A, RAB5IF.
- SMIM20 is acted on by [catalysis, same complex, shared input] COA3.
- SMIM20 is acted on by [catalysis] COA5, COQ10A, COQ10B, COX11, COX15, COX16, COX19, SCO1, SCO2.
- SMIM20 is functionally linked, without direction, to [same complex, shared input] COX4I1, COX4I2, COX5A, COX6C, COX7B, COX7C, COX8A, COX8C, MT-CO1, MT-CO2, TIMM21.
- SMIM20 is functionally linked, without direction, to [same complex] CMC1, COA1, COX14, SURF1.
- SMIM20 is functionally linked, without direction, to [same reaction] PET100, PET117, PNKD, TACO1, TMEM223.
- SMIM20 is functionally linked, without direction, to [shared input] COX17, COX6A1, COX6A2, COX6B1, COX6B2, COX7A1, COX7A2, COX7A2L, MT-CO3, NDUFA4.